Kinetic measurements of one enzymatic reaction
Streptomyces griseus: histidine ammonia-lyase (EC 4.3.1.3).
  forward direction; Km(L-Histidine) 0.0006 M
  forward direction; rate law Competitive inhibition; Ki(L-Histidinol phosphate) 0.00027 M
Streptomyces griseus: histidine ammonia-lyase (EC 4.3.1.3), hutH (P24221). Source: Histidine ammonia-lyase from Streptomyces griseus (PMID 1612436).
  forward direction; inhibited by D-Histidine; rate law Competitive inhibition; Ki(D-Histidine) 0.0113 M

Reaction: L-Histidine <-> NH3 + Urocanate (SABIO-RK)